Glutamate binding, activation of AMPA receptors and synaptic plasticity

Organism: Homo sapiens
Source: Reactome R-HSA-399721; GO: chemical synaptic transmission (GO:0007268)

Parent pathway: Neurotransmitter receptors and postsynaptic signal transmission
Child pathways:
- Activation of AMPA receptors
- Trafficking of AMPA receptors

Excitatory synaptic transmission in the brain is carried out by glutamate receptors through the activation of both ionotropic and metabotropic receptors. Ionotropic glutamate receptors are of three subtypes based on distinct physiologic properties and their differential binding of exogenous ligands namely NMDA (N-methyl D-aspartate), AMPA (alpha-amino-3-hydroxy-5-methyl-4-isoxazolepropionic acid) and Kainate . The ionotropic receptors are glutamate gated ion channels that initiate signaling by influx of ions, and are comprised of subunits with distinct structures and distinguished based on their agonist binding. Even though all three types of receptors are found at the glutamatergic synapses yet they exhibit great diversity in the synaptic distribution. The metabotropic glutamate receptors are a family of G-protein coupled receptors that are slow acting. Fast excitatory synaptic transmission is carried out through AMPA receptors. Post-synaptic transmission involves binding of the ligand such as glutamate/AMPA to the AMPA receptor resulting in the Na influx which causes depolarization of the membrane. NMDA receptors are blocked by Mg at resting membrane potential. NMDA receptors are activated upon coincident depolarization and glutamate binding are activated following AMPA receptor activation.NMDA receptors are blocked by Mg at resting
membrane potential. NMDA receptors are Ca permeable and their activity leads to increase in Ca which, leads to upregulation of AMPA receptors at the synapse which causes the long lasting excitatory post-synaptic potential (EPSP) which forms the basis of long term potentiation (LTP). LTP is one form of synaptic plasticity wherein the strength of the synapses is enhanced by either change in the number, increase in the efficacy by phosphorylation or change in the type of receptors. Phosphorylation of AMPA receptors changes the localization of the receptors, increases the single channel conductance, and increases the probability of open channel. GluR1 has four phosphorylation sites; serine 818 (S818) is phosphorylated by PKC and is necessary for LTP, serine 831 (S831) is phosphorylated by CaMKII that increases the delivery of receptors to the synapse and also increased their single channel conductance, threonine (T840) is implicated in LTP. Serine 845 (S845) is phosphorylated by PKA which regulates open channel probability. Long term depression is another form of plasticity wherein the number of AMPA receptors is diminished by either phosphorylation of GluR2 at Ser880 or dephosphorylation of GluR1 by protein phosphatase1, protein phosphatase 2A and protein phosphatase 2B (calcineurin).
Evidence (PubMed): 19217372, 16904750, 16713244

Genes (sub-pathways included) (31): AKAP5, AP2A1, AP2A2, AP2B1, AP2M1, AP2S1, CACNG2, CACNG3, CACNG4, CACNG8, CAMK2A, CAMK2B, CAMK2D, CAMK2G, DLG1, DLG4, EPB41L1, GRIA1, GRIA2, GRIA3, GRIA4, GRIP1, GRIP2, MDM2, MYO6, NSF, PICK1, PRKCA, PRKCB, PRKCG, TSPAN7